ShaE (shaE, PA1058); also called phaF

Organism: Pseudomonas aeruginosa PAO1
Location: Cytoplasmic Membrane
General function: ion transmembrane transport, sodium ion transmembrane transport
Specific function: ion transmembrane transporter activity, sodium:proton antiporter activity

Gene Ontology:
Component: integral component of membrane
Function: ion transmembrane transporter activity; sodium:proton antiporter activity
Process: ion transmembrane transport; sodium ion transmembrane transport